Complex: PDZK1-NHERF1-EZR complex
Species: Homo sapiens
Database: CORUM
Description: PDZK1 shuttles from the nucleus in low confluence cells to microvilli in high confluence cells, and this regulates the formation of the PDZK1/EBP50/ezrin complex in vivo.
Synonyms: PDZK1-EBP50-ezrin complex
Functions: microvillus organization
Cell line: JEG3 cells, LLC-PK1 cells
Purification: pull down
Reference: PMID 20237154

Subunits (3):
- EZR (ezrin): Ezrin
- NHERF1 (NHERF family PDZ scaffold protein 1): Na(+)/H(+) exchange regulatory cofactor NHE-RF1
- PDZK1 (PDZ domain containing 1): Na(+)/H(+) exchange regulatory cofactor NHE-RF3
